Organism: Homo sapiens

Regulation collected from pathway and interaction resources:
1. PVR (Poliovirus receptor) activates [this gene product] [CellChatDB, CellPhoneDB, HINT, ICELLNET, IntAct, KEGG, Lit-BM-17, SIGNOR, UniProt, Wojtowicz2020, connectomeDB2020; PMID 21982860, 22421438, 28515320, 27192565, 30591568, 19815499]
2. NECTIN2 (Nectin-2) activates [this gene product] [CellChatDB, HINT, ICELLNET, IntAct, KEGG, Lit-BM-17, connectomeDB2020; PMID 21982860, 27978489, 28515320, 27192565, 19815499]
3. NECTIN3 (Nectin-3) activates [this gene product] [CellChatDB, CellPhoneDB, ICELLNET, KEGG, Lit-BM-17, UniProt; PMID 1313846, 30759143, 26927206, 21982860]
4. NECTIN4 (Nectin-4) acts on [this gene product] [Cellinker, Lit-BM-17, connectomeDB2020; PMID 32589946, 21982860, 32503945]
5. ACE2 (Angiotensin-converting enzyme 2) acts on [this gene product] [Cellinker; PMID 32589946]
6. FCGR2A (Low affinity immunoglobulin gamma Fc region receptor II-a) acts on [this gene product] [Cellinker, Wojtowicz2020; PMID 32822567]
7. LCK (Tyrosine-protein kinase Lck) acts on [this gene product] [PhosphoSite; PMID 23154388]
8. RECK (Reversion-inducing cysteine-rich protein with Kazal motifs) acts on [this gene product] [Cellinker; PMID 32589946]
9. SIRPA (Tyrosine-protein phosphatase non-receptor type substrate 1) acts on [this gene product] [Cellinker; PMID 32589946]
10. Signalling regulators without a cited paper, each acts on [this gene product]: FYN [PhosphoSite]
11. Signalling regulators without a cited paper, each activates [this gene product]: PRR3 [KEGG]
12. AR (Androgen receptor) regulates transcription of [this gene product] [HTRIdb; PMID 20610535]
13. FOXP3 (Forkhead box protein P3) regulates transcription of [this gene product] [HTRIdb; PMID 20554955]
14. Phosphorylation at Tyr225 by LCK [PhosphoSite]; FYN [PhosphoSite]

Intercellular roles and location: adhesion, cell adhesion, cell surface, cell surface ligand, extracellular, plasma membrane, plasma membrane transmembrane, receptor, transmembrane, transmembrane predicted

Target: TIGIT
Identifier: Q495A1
Protein name: T-cell immunoreceptor with Ig and ITIM domains